Organism: Helicobacter pylori J99
EC: 1.1.1.267
Specific function: Catalyzes the NADP-dependent rearrangement and reduction of 1-deoxy-D-xylulose-5-phosphate (DXP) to 2-C-methyl-D-erythritol 4-phosphate (MEP).
Domains: DXP_redisom_C (PF08436), DXP_reductoisom (PF02670), DXPR_C (PF13288)

Associated metabolites:
2-C-Methyl-D-erythritol

Pathways:
Biosynthesis of secondary metabolites (map01110); isopentenyl diphosphate biosynthesis via DXP pathway; Terpenoid backbone biosynthesis (map00900)

Gene Ontology:
Biological process: terpenoid biosynthetic process; isopentenyl diphosphate biosynthetic process, methylerythritol 4-phosphate pathway
Molecular function: metal ion binding; NADPH binding; 1-deoxy-D-xylulose-5-phosphate reductoisomerase activity

References:
PMID 9923682

Protein: 1-deoxy-D-xylulose 5-phosphate reductoisomerase (gene DXR, UniProt Q9ZML6, HMDBP12222); also called DXP reductoisomerase, 1-deoxyxylulose-5-phosphate reductoisomerase, 2-C-methyl-D-erythritol 4-phosphate synthase